Curated chemical-gene interactions, Comparative Toxicogenomics Database (part 16 of 16)
Organism: Mus musculus

- [the compound co-treated with 2,5,2',5'-tetrachlorobiphenyl co-treated with 2,4,5,2',5'-pentachlorobiphenyl co-treated with 2,2',3',4,4',5-hexachlorobiphenyl co-treated with 2,4,5,2',4',5'-hexachlorobiphenyl co-treated with PCB 180] results in decreased expression of UHMK1 mRNA (PMID 25510870)
- [the compound co-treated with 2,5,2',5'-tetrachlorobiphenyl co-treated with 2,4,5,2',5'-pentachlorobiphenyl co-treated with 2,2',3',4,4',5-hexachlorobiphenyl co-treated with 2,4,5,2',4',5'-hexachlorobiphenyl co-treated with PCB 180] results in increased expression of UHRF1 mRNA (PMID 25510870)
- [the compound co-treated with 2,5,2',5'-tetrachlorobiphenyl co-treated with 2,4,5,2',5'-pentachlorobiphenyl co-treated with 2,2',3',4,4',5-hexachlorobiphenyl co-treated with 2,4,5,2',4',5'-hexachlorobiphenyl co-treated with PCB 180] results in decreased expression of UIMC1 mRNA (PMID 25510870)
- [the compound co-treated with 2,5,2',5'-tetrachlorobiphenyl co-treated with 2,4,5,2',5'-pentachlorobiphenyl co-treated with 2,2',3',4,4',5-hexachlorobiphenyl co-treated with 2,4,5,2',4',5'-hexachlorobiphenyl co-treated with PCB 180] results in increased expression of ULBP1 mRNA (PMID 25510870)
- [the compound co-treated with 2,5,2',5'-tetrachlorobiphenyl co-treated with 2,4,5,2',5'-pentachlorobiphenyl co-treated with 2,2',3',4,4',5-hexachlorobiphenyl co-treated with 2,4,5,2',4',5'-hexachlorobiphenyl co-treated with PCB 180] results in increased expression of UNC45B mRNA (PMID 25510870)
- [the compound co-treated with 2,5,2',5'-tetrachlorobiphenyl co-treated with 2,4,5,2',5'-pentachlorobiphenyl co-treated with 2,2',3',4,4',5-hexachlorobiphenyl co-treated with 2,4,5,2',4',5'-hexachlorobiphenyl co-treated with PCB 180] results in decreased expression of UNC80 mRNA (PMID 25510870)
- [the compound co-treated with 2,5,2',5'-tetrachlorobiphenyl co-treated with 2,4,5,2',5'-pentachlorobiphenyl co-treated with 2,2',3',4,4',5-hexachlorobiphenyl co-treated with 2,4,5,2',4',5'-hexachlorobiphenyl co-treated with PCB 180] results in decreased expression of UQCR10 mRNA (PMID 25510870)
- [the compound co-treated with 2,5,2',5'-tetrachlorobiphenyl co-treated with 2,4,5,2',5'-pentachlorobiphenyl co-treated with 2,2',3',4,4',5-hexachlorobiphenyl co-treated with 2,4,5,2',4',5'-hexachlorobiphenyl co-treated with PCB 180] results in decreased expression of UQCR11 mRNA (PMID 25510870)
- [the compound co-treated with 2,5,2',5'-tetrachlorobiphenyl co-treated with 2,4,5,2',5'-pentachlorobiphenyl co-treated with 2,2',3',4,4',5-hexachlorobiphenyl co-treated with 2,4,5,2',4',5'-hexachlorobiphenyl co-treated with PCB 180] results in decreased expression of UQCRH mRNA (PMID 25510870)
- [the compound co-treated with 2,5,2',5'-tetrachlorobiphenyl co-treated with 2,4,5,2',5'-pentachlorobiphenyl co-treated with 2,2',3',4,4',5-hexachlorobiphenyl co-treated with 2,4,5,2',4',5'-hexachlorobiphenyl co-treated with PCB 180] results in decreased expression of URAD mRNA (PMID 25510870)
- [the compound co-treated with 2,5,2',5'-tetrachlorobiphenyl co-treated with 2,4,5,2',5'-pentachlorobiphenyl co-treated with 2,2',3',4,4',5-hexachlorobiphenyl co-treated with 2,4,5,2',4',5'-hexachlorobiphenyl co-treated with PCB 180] results in increased expression of URB1 mRNA (PMID 25510870)
- [the compound co-treated with 2,5,2',5'-tetrachlorobiphenyl co-treated with 2,4,5,2',5'-pentachlorobiphenyl co-treated with 2,2',3',4,4',5-hexachlorobiphenyl co-treated with 2,4,5,2',4',5'-hexachlorobiphenyl co-treated with PCB 180] results in increased expression of URB2 mRNA (PMID 25510870)
- [the compound co-treated with 2,5,2',5'-tetrachlorobiphenyl co-treated with 2,4,5,2',5'-pentachlorobiphenyl co-treated with 2,2',3',4,4',5-hexachlorobiphenyl co-treated with 2,4,5,2',4',5'-hexachlorobiphenyl co-treated with PCB 180] results in decreased expression of USH1C mRNA (PMID 25510870)
- [the compound co-treated with 2,5,2',5'-tetrachlorobiphenyl co-treated with 2,4,5,2',5'-pentachlorobiphenyl co-treated with 2,2',3',4,4',5-hexachlorobiphenyl co-treated with 2,4,5,2',4',5'-hexachlorobiphenyl co-treated with PCB 180] results in decreased expression of USP17LA mRNA (PMID 25510870)
- [the compound co-treated with 2,5,2',5'-tetrachlorobiphenyl co-treated with 2,4,5,2',5'-pentachlorobiphenyl co-treated with 2,2',3',4,4',5-hexachlorobiphenyl co-treated with 2,4,5,2',4',5'-hexachlorobiphenyl co-treated with PCB 180] results in decreased expression of USP31 mRNA (PMID 25510870)
- [the compound co-treated with 2,5,2',5'-tetrachlorobiphenyl co-treated with 2,4,5,2',5'-pentachlorobiphenyl co-treated with 2,2',3',4,4',5-hexachlorobiphenyl co-treated with 2,4,5,2',4',5'-hexachlorobiphenyl co-treated with PCB 180] results in increased expression of USP43 mRNA (PMID 25510870)
- [the compound co-treated with 2,5,2',5'-tetrachlorobiphenyl co-treated with 2,4,5,2',5'-pentachlorobiphenyl co-treated with 2,2',3',4,4',5-hexachlorobiphenyl co-treated with 2,4,5,2',4',5'-hexachlorobiphenyl co-treated with PCB 180] results in increased expression of USP44 mRNA (PMID 25510870)
- [the compound co-treated with 2,5,2',5'-tetrachlorobiphenyl co-treated with 2,4,5,2',5'-pentachlorobiphenyl co-treated with 2,2',3',4,4',5-hexachlorobiphenyl co-treated with 2,4,5,2',4',5'-hexachlorobiphenyl co-treated with PCB 180] results in increased expression of USP49 mRNA (PMID 25510870)
- [the compound co-treated with 2,5,2',5'-tetrachlorobiphenyl co-treated with 2,4,5,2',5'-pentachlorobiphenyl co-treated with 2,2',3',4,4',5-hexachlorobiphenyl co-treated with 2,4,5,2',4',5'-hexachlorobiphenyl co-treated with PCB 180] results in decreased expression of UTS2 mRNA (PMID 25510870)
- [the compound co-treated with 2,5,2',5'-tetrachlorobiphenyl co-treated with 2,4,5,2',5'-pentachlorobiphenyl co-treated with 2,2',3',4,4',5-hexachlorobiphenyl co-treated with 2,4,5,2',4',5'-hexachlorobiphenyl co-treated with PCB 180] results in decreased expression of UTS2B mRNA (PMID 25510870)
- [the compound co-treated with 2,5,2',5'-tetrachlorobiphenyl co-treated with 2,4,5,2',5'-pentachlorobiphenyl co-treated with 2,2',3',4,4',5-hexachlorobiphenyl co-treated with 2,4,5,2',4',5'-hexachlorobiphenyl co-treated with PCB 180] results in decreased expression of UXS1 mRNA (PMID 25510870)
- [the compound co-treated with 2,5,2',5'-tetrachlorobiphenyl co-treated with 2,4,5,2',5'-pentachlorobiphenyl co-treated with 2,2',3',4,4',5-hexachlorobiphenyl co-treated with 2,4,5,2',4',5'-hexachlorobiphenyl co-treated with PCB 180] results in decreased expression of V1RA8 mRNA (PMID 25510870)
- [the compound co-treated with 2,5,2',5'-tetrachlorobiphenyl co-treated with 2,4,5,2',5'-pentachlorobiphenyl co-treated with 2,2',3',4,4',5-hexachlorobiphenyl co-treated with 2,4,5,2',4',5'-hexachlorobiphenyl co-treated with PCB 180] results in decreased expression of VAMP1 mRNA (PMID 25510870)
- [the compound co-treated with 2,5,2',5'-tetrachlorobiphenyl co-treated with 2,4,5,2',5'-pentachlorobiphenyl co-treated with 2,2',3',4,4',5-hexachlorobiphenyl co-treated with 2,4,5,2',4',5'-hexachlorobiphenyl co-treated with PCB 180] results in increased expression of VEGFD mRNA (PMID 25510870)
- [the compound co-treated with 2,5,2',5'-tetrachlorobiphenyl co-treated with 2,4,5,2',5'-pentachlorobiphenyl co-treated with 2,2',3',4,4',5-hexachlorobiphenyl co-treated with 2,4,5,2',4',5'-hexachlorobiphenyl co-treated with PCB 180] results in increased expression of VIPR1 mRNA (PMID 25510870)
- [the compound co-treated with 2,5,2',5'-tetrachlorobiphenyl co-treated with 2,4,5,2',5'-pentachlorobiphenyl co-treated with 2,2',3',4,4',5-hexachlorobiphenyl co-treated with 2,4,5,2',4',5'-hexachlorobiphenyl co-treated with PCB 180] results in decreased expression of VMN1R206 mRNA (PMID 25510870)
- [the compound co-treated with 2,5,2',5'-tetrachlorobiphenyl co-treated with 2,4,5,2',5'-pentachlorobiphenyl co-treated with 2,2',3',4,4',5-hexachlorobiphenyl co-treated with 2,4,5,2',4',5'-hexachlorobiphenyl co-treated with PCB 180] results in decreased expression of VMN1R231 mRNA (PMID 25510870)
- [the compound co-treated with 2,5,2',5'-tetrachlorobiphenyl co-treated with 2,4,5,2',5'-pentachlorobiphenyl co-treated with 2,2',3',4,4',5-hexachlorobiphenyl co-treated with 2,4,5,2',4',5'-hexachlorobiphenyl co-treated with PCB 180] results in decreased expression of VMN1R65 mRNA (PMID 25510870)
- [the compound co-treated with 2,5,2',5'-tetrachlorobiphenyl co-treated with 2,4,5,2',5'-pentachlorobiphenyl co-treated with 2,2',3',4,4',5-hexachlorobiphenyl co-treated with 2,4,5,2',4',5'-hexachlorobiphenyl co-treated with PCB 180] results in increased expression of VMN2R121 mRNA (PMID 25510870)
- [the compound co-treated with 2,5,2',5'-tetrachlorobiphenyl co-treated with 2,4,5,2',5'-pentachlorobiphenyl co-treated with 2,2',3',4,4',5-hexachlorobiphenyl co-treated with 2,4,5,2',4',5'-hexachlorobiphenyl co-treated with PCB 180] results in increased expression of VMN2R123 mRNA (PMID 25510870)
- [the compound co-treated with 2,5,2',5'-tetrachlorobiphenyl co-treated with 2,4,5,2',5'-pentachlorobiphenyl co-treated with 2,2',3',4,4',5-hexachlorobiphenyl co-treated with 2,4,5,2',4',5'-hexachlorobiphenyl co-treated with PCB 180] results in decreased expression of VMN2R28 mRNA (PMID 25510870)
- [the compound co-treated with 2,5,2',5'-tetrachlorobiphenyl co-treated with 2,4,5,2',5'-pentachlorobiphenyl co-treated with 2,2',3',4,4',5-hexachlorobiphenyl co-treated with 2,4,5,2',4',5'-hexachlorobiphenyl co-treated with PCB 180] results in increased expression of VMN2R85 mRNA (PMID 25510870)
- [the compound co-treated with 2,5,2',5'-tetrachlorobiphenyl co-treated with 2,4,5,2',5'-pentachlorobiphenyl co-treated with 2,2',3',4,4',5-hexachlorobiphenyl co-treated with 2,4,5,2',4',5'-hexachlorobiphenyl co-treated with PCB 180] results in increased expression of VMN2R86 mRNA (PMID 25510870)
- [the compound co-treated with 2,5,2',5'-tetrachlorobiphenyl co-treated with 2,4,5,2',5'-pentachlorobiphenyl co-treated with 2,2',3',4,4',5-hexachlorobiphenyl co-treated with 2,4,5,2',4',5'-hexachlorobiphenyl co-treated with PCB 180] results in increased expression of VMN2R89 mRNA (PMID 25510870)
- [the compound co-treated with 2,5,2',5'-tetrachlorobiphenyl co-treated with 2,4,5,2',5'-pentachlorobiphenyl co-treated with 2,2',3',4,4',5-hexachlorobiphenyl co-treated with 2,4,5,2',4',5'-hexachlorobiphenyl co-treated with PCB 180] results in increased expression of VSIG10 mRNA (PMID 25510870)
- [the compound co-treated with 2,5,2',5'-tetrachlorobiphenyl co-treated with 2,4,5,2',5'-pentachlorobiphenyl co-treated with 2,2',3',4,4',5-hexachlorobiphenyl co-treated with 2,4,5,2',4',5'-hexachlorobiphenyl co-treated with PCB 180] results in decreased expression of VSTM2L mRNA (PMID 25510870)
- [the compound co-treated with 2,5,2',5'-tetrachlorobiphenyl co-treated with 2,4,5,2',5'-pentachlorobiphenyl co-treated with 2,2',3',4,4',5-hexachlorobiphenyl co-treated with 2,4,5,2',4',5'-hexachlorobiphenyl co-treated with PCB 180] results in decreased expression of VTCN1 mRNA (PMID 25510870)
- [the compound co-treated with 2,5,2',5'-tetrachlorobiphenyl co-treated with 2,4,5,2',5'-pentachlorobiphenyl co-treated with 2,2',3',4,4',5-hexachlorobiphenyl co-treated with 2,4,5,2',4',5'-hexachlorobiphenyl co-treated with PCB 180] results in decreased expression of VWC2L mRNA (PMID 25510870)
- [the compound co-treated with 2,5,2',5'-tetrachlorobiphenyl co-treated with 2,4,5,2',5'-pentachlorobiphenyl co-treated with 2,2',3',4,4',5-hexachlorobiphenyl co-treated with 2,4,5,2',4',5'-hexachlorobiphenyl co-treated with PCB 180] results in decreased expression of WASF3 mRNA (PMID 25510870)
- [the compound co-treated with 2,5,2',5'-tetrachlorobiphenyl co-treated with 2,4,5,2',5'-pentachlorobiphenyl co-treated with 2,2',3',4,4',5-hexachlorobiphenyl co-treated with 2,4,5,2',4',5'-hexachlorobiphenyl co-treated with PCB 180] results in decreased expression of WDR41 mRNA (PMID 25510870)
- [the compound co-treated with 2,5,2',5'-tetrachlorobiphenyl co-treated with 2,4,5,2',5'-pentachlorobiphenyl co-treated with 2,2',3',4,4',5-hexachlorobiphenyl co-treated with 2,4,5,2',4',5'-hexachlorobiphenyl co-treated with PCB 180] results in increased expression of WDR45B mRNA (PMID 25510870)
- [the compound co-treated with 2,5,2',5'-tetrachlorobiphenyl co-treated with 2,4,5,2',5'-pentachlorobiphenyl co-treated with 2,2',3',4,4',5-hexachlorobiphenyl co-treated with 2,4,5,2',4',5'-hexachlorobiphenyl co-treated with PCB 180] results in decreased expression of WDR72 mRNA (PMID 25510870)
- [the compound co-treated with 2,5,2',5'-tetrachlorobiphenyl co-treated with 2,4,5,2',5'-pentachlorobiphenyl co-treated with 2,2',3',4,4',5-hexachlorobiphenyl co-treated with 2,4,5,2',4',5'-hexachlorobiphenyl co-treated with PCB 180] results in increased expression of WDR95 mRNA (PMID 25510870)
- [the compound co-treated with 2,5,2',5'-tetrachlorobiphenyl co-treated with 2,4,5,2',5'-pentachlorobiphenyl co-treated with 2,2',3',4,4',5-hexachlorobiphenyl co-treated with 2,4,5,2',4',5'-hexachlorobiphenyl co-treated with PCB 180] results in decreased expression of WFDC2 mRNA (PMID 25510870)
- [the compound co-treated with 2,5,2',5'-tetrachlorobiphenyl co-treated with 2,4,5,2',5'-pentachlorobiphenyl co-treated with 2,2',3',4,4',5-hexachlorobiphenyl co-treated with 2,4,5,2',4',5'-hexachlorobiphenyl co-treated with PCB 180] results in decreased expression of WNT2B mRNA (PMID 25510870)
- [the compound co-treated with 2,5,2',5'-tetrachlorobiphenyl co-treated with 2,4,5,2',5'-pentachlorobiphenyl co-treated with 2,2',3',4,4',5-hexachlorobiphenyl co-treated with 2,4,5,2',4',5'-hexachlorobiphenyl co-treated with PCB 180] results in decreased expression of WNT8B mRNA (PMID 25510870)
- [the compound co-treated with 2,5,2',5'-tetrachlorobiphenyl co-treated with 2,4,5,2',5'-pentachlorobiphenyl co-treated with 2,2',3',4,4',5-hexachlorobiphenyl co-treated with 2,4,5,2',4',5'-hexachlorobiphenyl co-treated with PCB 180] results in increased expression of WWOX mRNA (PMID 25510870)
- [the compound co-treated with 2,5,2',5'-tetrachlorobiphenyl co-treated with 2,4,5,2',5'-pentachlorobiphenyl co-treated with 2,2',3',4,4',5-hexachlorobiphenyl co-treated with 2,4,5,2',4',5'-hexachlorobiphenyl co-treated with PCB 180] results in decreased expression of XCR1 mRNA (PMID 25510870)
- [the compound co-treated with 2,5,2',5'-tetrachlorobiphenyl co-treated with 2,4,5,2',5'-pentachlorobiphenyl co-treated with 2,2',3',4,4',5-hexachlorobiphenyl co-treated with 2,4,5,2',4',5'-hexachlorobiphenyl co-treated with PCB 180] results in decreased expression of XK mRNA (PMID 25510870)
- [the compound co-treated with 2,5,2',5'-tetrachlorobiphenyl co-treated with 2,4,5,2',5'-pentachlorobiphenyl co-treated with 2,2',3',4,4',5-hexachlorobiphenyl co-treated with 2,4,5,2',4',5'-hexachlorobiphenyl co-treated with PCB 180] results in increased expression of XKR7 mRNA (PMID 25510870)
- [the compound co-treated with 2,5,2',5'-tetrachlorobiphenyl co-treated with 2,4,5,2',5'-pentachlorobiphenyl co-treated with 2,2',3',4,4',5-hexachlorobiphenyl co-treated with 2,4,5,2',4',5'-hexachlorobiphenyl co-treated with PCB 180] results in increased expression of XPO7 mRNA (PMID 25510870)
- [the compound co-treated with 2,5,2',5'-tetrachlorobiphenyl co-treated with 2,4,5,2',5'-pentachlorobiphenyl co-treated with 2,2',3',4,4',5-hexachlorobiphenyl co-treated with 2,4,5,2',4',5'-hexachlorobiphenyl co-treated with PCB 180] results in increased expression of YPEL1 mRNA (PMID 25510870)
- [the compound co-treated with 2,5,2',5'-tetrachlorobiphenyl co-treated with 2,4,5,2',5'-pentachlorobiphenyl co-treated with 2,2',3',4,4',5-hexachlorobiphenyl co-treated with 2,4,5,2',4',5'-hexachlorobiphenyl co-treated with PCB 180] results in increased expression of ZBTB10 mRNA (PMID 25510870)
- [the compound co-treated with 2,5,2',5'-tetrachlorobiphenyl co-treated with 2,4,5,2',5'-pentachlorobiphenyl co-treated with 2,2',3',4,4',5-hexachlorobiphenyl co-treated with 2,4,5,2',4',5'-hexachlorobiphenyl co-treated with PCB 180] results in increased expression of ZBTB20 mRNA (PMID 25510870)
- [the compound co-treated with 2,5,2',5'-tetrachlorobiphenyl co-treated with 2,4,5,2',5'-pentachlorobiphenyl co-treated with 2,2',3',4,4',5-hexachlorobiphenyl co-treated with 2,4,5,2',4',5'-hexachlorobiphenyl co-treated with PCB 180] results in increased expression of ZBTB39 mRNA (PMID 25510870)
- [the compound co-treated with 2,5,2',5'-tetrachlorobiphenyl co-treated with 2,4,5,2',5'-pentachlorobiphenyl co-treated with 2,2',3',4,4',5-hexachlorobiphenyl co-treated with 2,4,5,2',4',5'-hexachlorobiphenyl co-treated with PCB 180] results in decreased expression of ZBTB49 mRNA (PMID 25510870)
- [the compound co-treated with 2,5,2',5'-tetrachlorobiphenyl co-treated with 2,4,5,2',5'-pentachlorobiphenyl co-treated with 2,2',3',4,4',5-hexachlorobiphenyl co-treated with 2,4,5,2',4',5'-hexachlorobiphenyl co-treated with PCB 180] results in decreased expression of ZBTB7B mRNA (PMID 25510870)
- [the compound co-treated with 2,5,2',5'-tetrachlorobiphenyl co-treated with 2,4,5,2',5'-pentachlorobiphenyl co-treated with 2,2',3',4,4',5-hexachlorobiphenyl co-treated with 2,4,5,2',4',5'-hexachlorobiphenyl co-treated with PCB 180] results in decreased expression of ZCCHC13 mRNA (PMID 25510870)
- [the compound co-treated with 2,5,2',5'-tetrachlorobiphenyl co-treated with 2,4,5,2',5'-pentachlorobiphenyl co-treated with 2,2',3',4,4',5-hexachlorobiphenyl co-treated with 2,4,5,2',4',5'-hexachlorobiphenyl co-treated with PCB 180] results in increased expression of ZEB1 mRNA (PMID 25510870)
- [the compound co-treated with 2,5,2',5'-tetrachlorobiphenyl co-treated with 2,4,5,2',5'-pentachlorobiphenyl co-treated with 2,2',3',4,4',5-hexachlorobiphenyl co-treated with 2,4,5,2',4',5'-hexachlorobiphenyl co-treated with PCB 180] results in increased expression of ZFHX4 mRNA (PMID 25510870)
- [the compound co-treated with 2,5,2',5'-tetrachlorobiphenyl co-treated with 2,4,5,2',5'-pentachlorobiphenyl co-treated with 2,2',3',4,4',5-hexachlorobiphenyl co-treated with 2,4,5,2',4',5'-hexachlorobiphenyl co-treated with PCB 180] results in increased expression of ZFP157 mRNA (PMID 25510870)
- [the compound co-treated with 2,5,2',5'-tetrachlorobiphenyl co-treated with 2,4,5,2',5'-pentachlorobiphenyl co-treated with 2,2',3',4,4',5-hexachlorobiphenyl co-treated with 2,4,5,2',4',5'-hexachlorobiphenyl co-treated with PCB 180] results in increased expression of ZFP182 mRNA (PMID 25510870)
- [the compound co-treated with 2,5,2',5'-tetrachlorobiphenyl co-treated with 2,4,5,2',5'-pentachlorobiphenyl co-treated with 2,2',3',4,4',5-hexachlorobiphenyl co-treated with 2,4,5,2',4',5'-hexachlorobiphenyl co-treated with PCB 180] results in increased expression of ZFP184 mRNA (PMID 25510870)
- [the compound co-treated with 2,5,2',5'-tetrachlorobiphenyl co-treated with 2,4,5,2',5'-pentachlorobiphenyl co-treated with 2,2',3',4,4',5-hexachlorobiphenyl co-treated with 2,4,5,2',4',5'-hexachlorobiphenyl co-treated with PCB 180] results in decreased expression of ZFP282 mRNA (PMID 25510870)
- [the compound co-treated with 2,5,2',5'-tetrachlorobiphenyl co-treated with 2,4,5,2',5'-pentachlorobiphenyl co-treated with 2,2',3',4,4',5-hexachlorobiphenyl co-treated with 2,4,5,2',4',5'-hexachlorobiphenyl co-treated with PCB 180] results in increased expression of ZFP366 mRNA (PMID 25510870)
- [the compound co-treated with 2,5,2',5'-tetrachlorobiphenyl co-treated with 2,4,5,2',5'-pentachlorobiphenyl co-treated with 2,2',3',4,4',5-hexachlorobiphenyl co-treated with 2,4,5,2',4',5'-hexachlorobiphenyl co-treated with PCB 180] results in decreased expression of ZFP367 mRNA (PMID 25510870)
- [the compound co-treated with 2,5,2',5'-tetrachlorobiphenyl co-treated with 2,4,5,2',5'-pentachlorobiphenyl co-treated with 2,2',3',4,4',5-hexachlorobiphenyl co-treated with 2,4,5,2',4',5'-hexachlorobiphenyl co-treated with PCB 180] results in increased expression of ZFP369 mRNA (PMID 25510870)
- [the compound co-treated with 2,5,2',5'-tetrachlorobiphenyl co-treated with 2,4,5,2',5'-pentachlorobiphenyl co-treated with 2,2',3',4,4',5-hexachlorobiphenyl co-treated with 2,4,5,2',4',5'-hexachlorobiphenyl co-treated with PCB 180] results in decreased expression of ZFP36L3 mRNA (PMID 25510870)
- [the compound co-treated with 2,5,2',5'-tetrachlorobiphenyl co-treated with 2,4,5,2',5'-pentachlorobiphenyl co-treated with 2,2',3',4,4',5-hexachlorobiphenyl co-treated with 2,4,5,2',4',5'-hexachlorobiphenyl co-treated with PCB 180] results in decreased expression of ZFP385C mRNA (PMID 25510870)
- [the compound co-treated with 2,5,2',5'-tetrachlorobiphenyl co-treated with 2,4,5,2',5'-pentachlorobiphenyl co-treated with 2,2',3',4,4',5-hexachlorobiphenyl co-treated with 2,4,5,2',4',5'-hexachlorobiphenyl co-treated with PCB 180] results in increased expression of ZFP397 mRNA (PMID 25510870)
- [the compound co-treated with 2,5,2',5'-tetrachlorobiphenyl co-treated with 2,4,5,2',5'-pentachlorobiphenyl co-treated with 2,2',3',4,4',5-hexachlorobiphenyl co-treated with 2,4,5,2',4',5'-hexachlorobiphenyl co-treated with PCB 180] results in decreased expression of ZFP42 mRNA (PMID 25510870)
- [the compound co-treated with 2,5,2',5'-tetrachlorobiphenyl co-treated with 2,4,5,2',5'-pentachlorobiphenyl co-treated with 2,2',3',4,4',5-hexachlorobiphenyl co-treated with 2,4,5,2',4',5'-hexachlorobiphenyl co-treated with PCB 180] results in increased expression of ZFP422 mRNA (PMID 25510870)
- [the compound co-treated with 2,5,2',5'-tetrachlorobiphenyl co-treated with 2,4,5,2',5'-pentachlorobiphenyl co-treated with 2,2',3',4,4',5-hexachlorobiphenyl co-treated with 2,4,5,2',4',5'-hexachlorobiphenyl co-treated with PCB 180] results in decreased expression of ZFP459 mRNA (PMID 25510870)
- [the compound co-treated with 2,5,2',5'-tetrachlorobiphenyl co-treated with 2,4,5,2',5'-pentachlorobiphenyl co-treated with 2,2',3',4,4',5-hexachlorobiphenyl co-treated with 2,4,5,2',4',5'-hexachlorobiphenyl co-treated with PCB 180] results in decreased expression of ZFP467 mRNA (PMID 25510870)
- [the compound co-treated with 2,5,2',5'-tetrachlorobiphenyl co-treated with 2,4,5,2',5'-pentachlorobiphenyl co-treated with 2,2',3',4,4',5-hexachlorobiphenyl co-treated with 2,4,5,2',4',5'-hexachlorobiphenyl co-treated with PCB 180] results in increased expression of ZFP473 mRNA (PMID 25510870)
- [the compound co-treated with 2,5,2',5'-tetrachlorobiphenyl co-treated with 2,4,5,2',5'-pentachlorobiphenyl co-treated with 2,2',3',4,4',5-hexachlorobiphenyl co-treated with 2,4,5,2',4',5'-hexachlorobiphenyl co-treated with PCB 180] results in increased expression of ZFP523 mRNA (PMID 25510870)
- [the compound co-treated with 2,5,2',5'-tetrachlorobiphenyl co-treated with 2,4,5,2',5'-pentachlorobiphenyl co-treated with 2,2',3',4,4',5-hexachlorobiphenyl co-treated with 2,4,5,2',4',5'-hexachlorobiphenyl co-treated with PCB 180] results in increased expression of ZFP526 mRNA (PMID 25510870)
- [the compound co-treated with 2,5,2',5'-tetrachlorobiphenyl co-treated with 2,4,5,2',5'-pentachlorobiphenyl co-treated with 2,2',3',4,4',5-hexachlorobiphenyl co-treated with 2,4,5,2',4',5'-hexachlorobiphenyl co-treated with PCB 180] results in increased expression of ZFP57 mRNA (PMID 25510870)
- [the compound co-treated with 2,5,2',5'-tetrachlorobiphenyl co-treated with 2,4,5,2',5'-pentachlorobiphenyl co-treated with 2,2',3',4,4',5-hexachlorobiphenyl co-treated with 2,4,5,2',4',5'-hexachlorobiphenyl co-treated with PCB 180] results in increased expression of ZFP606 mRNA (PMID 25510870)
- [the compound co-treated with 2,5,2',5'-tetrachlorobiphenyl co-treated with 2,4,5,2',5'-pentachlorobiphenyl co-treated with 2,2',3',4,4',5-hexachlorobiphenyl co-treated with 2,4,5,2',4',5'-hexachlorobiphenyl co-treated with PCB 180] results in increased expression of ZFP646 mRNA (PMID 25510870)
- [the compound co-treated with 2,5,2',5'-tetrachlorobiphenyl co-treated with 2,4,5,2',5'-pentachlorobiphenyl co-treated with 2,2',3',4,4',5-hexachlorobiphenyl co-treated with 2,4,5,2',4',5'-hexachlorobiphenyl co-treated with PCB 180] results in increased expression of ZFP647 mRNA (PMID 25510870)
- [the compound co-treated with 2,5,2',5'-tetrachlorobiphenyl co-treated with 2,4,5,2',5'-pentachlorobiphenyl co-treated with 2,2',3',4,4',5-hexachlorobiphenyl co-treated with 2,4,5,2',4',5'-hexachlorobiphenyl co-treated with PCB 180] results in increased expression of ZFP7 mRNA (PMID 25510870)
- [the compound co-treated with 2,5,2',5'-tetrachlorobiphenyl co-treated with 2,4,5,2',5'-pentachlorobiphenyl co-treated with 2,2',3',4,4',5-hexachlorobiphenyl co-treated with 2,4,5,2',4',5'-hexachlorobiphenyl co-treated with PCB 180] results in increased expression of ZFP772 mRNA (PMID 25510870)
- [the compound co-treated with 2,5,2',5'-tetrachlorobiphenyl co-treated with 2,4,5,2',5'-pentachlorobiphenyl co-treated with 2,2',3',4,4',5-hexachlorobiphenyl co-treated with 2,4,5,2',4',5'-hexachlorobiphenyl co-treated with PCB 180] results in increased expression of ZFP868 mRNA (PMID 25510870)
- [the compound co-treated with 2,5,2',5'-tetrachlorobiphenyl co-treated with 2,4,5,2',5'-pentachlorobiphenyl co-treated with 2,2',3',4,4',5-hexachlorobiphenyl co-treated with 2,4,5,2',4',5'-hexachlorobiphenyl co-treated with PCB 180] results in increased expression of ZFP874B mRNA (PMID 25510870)
- [the compound co-treated with 2,5,2',5'-tetrachlorobiphenyl co-treated with 2,4,5,2',5'-pentachlorobiphenyl co-treated with 2,2',3',4,4',5-hexachlorobiphenyl co-treated with 2,4,5,2',4',5'-hexachlorobiphenyl co-treated with PCB 180] results in increased expression of ZFP933 mRNA (PMID 25510870)
- [the compound co-treated with 2,5,2',5'-tetrachlorobiphenyl co-treated with 2,4,5,2',5'-pentachlorobiphenyl co-treated with 2,2',3',4,4',5-hexachlorobiphenyl co-treated with 2,4,5,2',4',5'-hexachlorobiphenyl co-treated with PCB 180] results in increased expression of ZFP944 mRNA (PMID 25510870)
- [the compound co-treated with 2,5,2',5'-tetrachlorobiphenyl co-treated with 2,4,5,2',5'-pentachlorobiphenyl co-treated with 2,2',3',4,4',5-hexachlorobiphenyl co-treated with 2,4,5,2',4',5'-hexachlorobiphenyl co-treated with PCB 180] results in increased expression of ZIC4 mRNA (PMID 25510870)
- [the compound co-treated with 2,5,2',5'-tetrachlorobiphenyl co-treated with 2,4,5,2',5'-pentachlorobiphenyl co-treated with 2,2',3',4,4',5-hexachlorobiphenyl co-treated with 2,4,5,2',4',5'-hexachlorobiphenyl co-treated with PCB 180] results in decreased expression of ZKSCAN17 mRNA (PMID 25510870)
- [the compound co-treated with 2,5,2',5'-tetrachlorobiphenyl co-treated with 2,4,5,2',5'-pentachlorobiphenyl co-treated with 2,2',3',4,4',5-hexachlorobiphenyl co-treated with 2,4,5,2',4',5'-hexachlorobiphenyl co-treated with PCB 180] results in decreased expression of ZMYND15 mRNA (PMID 25510870)
- [the compound co-treated with 2,5,2',5'-tetrachlorobiphenyl co-treated with 2,4,5,2',5'-pentachlorobiphenyl co-treated with 2,2',3',4,4',5-hexachlorobiphenyl co-treated with 2,4,5,2',4',5'-hexachlorobiphenyl co-treated with PCB 180] results in decreased expression of ZNHIT6 mRNA (PMID 25510870)
- [the compound co-treated with 2,5,2',5'-tetrachlorobiphenyl co-treated with 2,4,5,2',5'-pentachlorobiphenyl co-treated with 2,2',3',4,4',5-hexachlorobiphenyl co-treated with 2,4,5,2',4',5'-hexachlorobiphenyl co-treated with PCB 180] results in increased expression of ZSCAN30 mRNA (PMID 25510870)
- [the compound co-treated with 2,5,2',5'-tetrachlorobiphenyl co-treated with 2,4,5,2',5'-pentachlorobiphenyl co-treated with 2,2',3',4,4',5-hexachlorobiphenyl co-treated with 2,4,5,2',4',5'-hexachlorobiphenyl co-treated with PCB 180] results in increased expression of ZSWIM6 mRNA (PMID 25510870)
- [the compound co-treated with 2,5,2',5'-tetrachlorobiphenyl co-treated with 2,4,5,2',5'-pentachlorobiphenyl co-treated with 2,2',3',4,4',5-hexachlorobiphenyl co-treated with 2,4,5,2',4',5'-hexachlorobiphenyl co-treated with PCB 180] results in increased expression of ZWILCH mRNA (PMID 25510870)

Effects on cell and tissue processes:
- [the compound co-treated with 2,5,2',5'-tetrachlorobiphenyl co-treated with 2,4,5,2',5'-pentachlorobiphenyl co-treated with 2,2',3',4,4',5-hexachlorobiphenyl co-treated with 2,4,5,2',4',5'-hexachlorobiphenyl co-treated with PCB 180 co-treated with APP protein modified form] results in decreased long-term memory (PMID 26480858)

Compound: 2,4,4'-trichlorobiphenyl (MeSH C081766)
